# GCG
Organism: Homo sapiens
Identifier: P01275
Protein name: Pro-glucagon

Regulation collected from pathway and interaction resources:
Signalling regulators without a cited paper, each activates GCG: CALCA, DPP4, FOXA1, GPBAR1, NPY [Wang]
Signalling regulators without a cited paper, each inhibits GCG: FOXA2, SST [Wang]
PAX6 (Paired box protein Pax-6) induces transcription of GCG [ExTRI, JASPAR, NTNU.Curated, SIGNOR, TRRUST, DoRothEA confidence C; PMID 10094478, 10319322, 10506141, 10862760, 10938089, 11457839, 11707457, 11773447, 11845228, 12783165, 14765989, 15590659, 17263687, 17901057, 17962386, 19217949, 19223471, 19338578, 20592023, 21824252, 21824254, 22426149, 9224716, 9933606]
PDX1 (Pancreas/duodenum homeobox protein 1) induces transcription of GCG [ExTRI, GEREDB, NTNU.Curated; PMID 10440129, 12193567, 12716747, 12783165, 14550306, 17263687, 19245309, 19785038, 20531294, 21824254, 23331010, 23434589, 9637677]
FOXA2 (Hepatocyte nuclear factor 3-beta) induces transcription of GCG [ARACNe-GTEx, ExTRI, NTNU.Curated, TRRUST, DoRothEA confidence D; PMID 10026208, 11773447, 11875061, 15828872, 21824254, 7776982, 8164696, 9121428]
CDX2 (Homeobox protein CDX-2) induces transcription of GCG [ExTRI, NTNU.Curated; PMID 10506141, 11773447, 14765989, 16574312, 17263687, 17901057, 9933606]
MAF (Transcription factor Maf) induces transcription of GCG [ExTRI, NTNU.Curated; PMID 11457839, 14765989, 17263687, 17901057, 19223471, 20592023, 21824254]
MAFB (Transcription factor MafB) induces transcription of GCG [ExTRI, GEREDB, NTNU.Curated; PMID 16443760, 17360442, 17901057, 18199433, 18515495, 20592023, 21824254]
PAX4 (Paired box protein Pax-4) represses transcription of GCG [ExTRI, GEREDB, NTNU.Curated, TRRUST, DoRothEA confidence D; PMID 10567552, 10891400, 11845228, 17263687, 17426099, 21263211, 21824254]
ISL1 (Insulin gene enhancer protein ISL-1) induces transcription of GCG [ARACNe-GTEx, ExTRI, NTNU.Curated, TRRUST, DoRothEA confidence D; PMID 12716747, 14664703, 14765989, 21824252]
POU3F4 (POU domain, class 3, transcription factor 4) induces transcription of GCG [ExTRI, NTNU.Curated, TRRUST, DoRothEA confidence D; PMID 10506141, 11834725, 17901057, 21824252]
FOXA1 (Hepatocyte nuclear factor 3-alpha) induces transcription of GCG [ARACNe-GTEx, ExTRI, NTNU.Curated, TRRUST, DoRothEA confidence D; PMID 15631623, 15828872, 21824252]
PAX2 (Paired box protein Pax-2) induces transcription of GCG [ExTRI, GEREDB, NTNU.Curated, RegNetwork, TRED, DoRothEA confidence D; PMID 10938089, 11940591, 15012626]
ARX (Homeobox protein ARX) induces transcription of GCG [ExTRI, NTNU.Curated; PMID 16988001, 21824254]
NKX6-1 (Homeobox protein Nkx-6.1) represses transcription of GCG [ExTRI, NTNU.Curated; PMID 17263687, 21824254]
PPARG (Peroxisome proliferator-activated receptor gamma) represses transcription of GCG [ExTRI, NTNU.Curated; PMID 11707457, 17962386]
FOXM1 (Forkhead box protein M1) induces transcription of GCG [ExTRI, NTNU.Curated; PMID 11773447]
FOXO1 (Forkhead box protein O1) induces transcription of GCG [ExTRI, NTNU.Curated; PMID 17062568]
SOX4 (Transcription factor SOX-4) induces transcription of GCG [ExTRI, NTNU.Curated; PMID 16055112]
SOX9 (Transcription factor SOX-9) represses transcription of GCG [ExTRI, NTNU.Curated; PMID 21983268]
hsa-miR-34a targets the mRNA of GCG [ncRDeathDB; PMID 23217387]
hsa-miR-34a* targets the mRNA of GCG [ncRDeathDB; PMID 23217387]
hsa-miR-3611 targets the mRNA of GCG [miRTarBase; PMID 35071451]
Binding partners, no direction known: CPE [HPRD, SPIKE; PMID 11375130, 16189514]; GCG [HINT, IntAct; PMID 22212535, 31235909]; IDE [DIP, HINT, IntAct; PMID 17051221, 31086331]; MEP1A [HINT, HPRD; PMID 11278902, 7340337]

Intercellular roles and location: extracellular, intracellular, ligand, secreted
SIGNOR pathways: GPCR_HCC